Ortholog: glutamine-rich protein 1
KEGG ortholog K24297
Symbol: QRICH1

Diseases:
* Ververi-Brady syndrome (H02363)

Functional classification:
* KEGG Orthology (KO) > Not Included in Pathway or Brite > Unclassified: signaling and cellular processes > Signaling proteins

Genes in model organisms:
* Homo sapiens (human): QRICH1
* Mus musculus (house mouse): Qrich1
* Rattus norvegicus (rat): Qrich1
* Danio rerio (zebrafish): 110437857, qrich1

References:
* Ververi A et al. Phenotypic spectrum associated with de novo mutations in QRICH1 gene. Clin Genet 93:286-292 (2018) PMID:28692176
